# YefM regulon

Organism: Escherichia coli K-12 MG1655
Source: RegulonDB 14.5
Regulator type: transcription factor
Targets: 2 genes (0 activated, 2 repressed, 0 both)
Site symmetry: inverted-repeat
Sequences: binding site in capitals, flanks in lower case

YefM is a transcriptional DNA-binding autorepressor for the yefM-yoeB operon. In addition, YefM also functions as an antitoxin to form a complex with YoeB, which is a toxin that is counteracted by YefM antitoxin YefM can bind alone with low affinity to the yefM-yoeB operator, but together with YoeB it has an enhanced DNA-binding affinity compared to free YefM YoeB enhances the interaction with YefM by affecting the YefM conformation to one that is more favorable for DNA binding and/or by stabilizing the nucleoprotein complex at the operator site and reducing basal expression of the yefM-yoeB operon. The yefM gene is upregulated during growth in biofilms and yefM-yoeB is upregulated in persister cells it is probable that derepression of yefM-yoeB autoregulation occurs in these circumstances in response to an as-yet-unknown environmental or cell cycle signal(s) that interferes with the YefM-YoeB-operator interaction. The operator site 5' of yefM-yoeB comprises adjacent long (L) and short (S) palindromes with core 5'-TGTACA-3' motifs with a center-to-center distance of 12 bp which was suggested to be crucial for the correct stable positioning of YefM-YoeB at the two repeats. The palindrome L covers the whole -10 box and the S palindrome surrounds the transcription start site; because of these placements, the YoeB-YefM complex specifically represses the transcription of the system by blocking RNA polymerase binding .This sequence organization is common in yefM-yoeB regulatory regions in diverse genomes, suggesting that interaction of YefM-YoeB with these motifs is a conserved mechanism of operon autoregulation. The -35 region of the yefM-yoeB promoter does not have the conserved motif of σ70 promoters, and this results in a low transcriptional activity relative to that of other toxin-antitoxin operons with the cognate motif (i.e., axe-txe) . The sequences of the core repressor binding sites of homologous toxin-antitoxin systems can be nearly identical; however, they can be differently positioned in relation to the main promoter elements, resulting in important differences in the level of transcription repression . YefM originally was described as a native unstructured protein later it was reevaluated as experimental, and modeling data have demonstrated that the protein is at least partially folded and dimeric. The YefM antitoxin forms a heterotrimeric complex with the YoeB toxin (YefM2-YoeB). The tertiary structure of the YoeB toxin and the YefM2-YoeB complex has been described. In the complex, one C terminus in the YefM homodimer is unfolded and the other one shows an α-helical conformation and conceals the endoribonuclease fold of YoeB.

Regulated transcription units and genes:
- yefM-yoeB (promoter yefMp, sigma70): yefM, YefM antitoxin of the YoeB-YefM toxin-antitoxin pair and DNA binding transcriptional repressor; yoeB, ribosome-dependent mRNA interferase toxin YoeB
    repressor, site ttaacgctcaTCATTGTACAATGAactgtacaaa at -10.5 from the transcription start; strong evidence (a person inferred or reviewed a computer inference of sequence function based on similarity to a consensus sequence.; binding of purified proteins; gene expression analysis). PMID 17170003
    repressor, site attgtacaatGAACTGTACAAAAGaggagattga at 2.5 from the transcription start; confirmed evidence (a person inferred or reviewed a computer inference of sequence function based on similarity to a consensus sequence.; binding of purified proteins; binding of cellular extracts; gene expression analysis). PMID 17170003, 33260607

Encoded by: yefM
Also called: YefM
Active forms: antitoxin/DNA-binding transcriptional repressor YefM
